Pathway: CTP biosynthesis via de novo pathway
Organism: Desulfotalea psychrophila (strain LSv54 / DSM 12343)

Class: Pyrimidine metabolism

Sub-pathway: UDP from UMP (UMPK route)
Step 1 of 1: Uridylate kinase, gene pyrH (DP1156), UniProt Q6AP39, EC 2.7.4.22
  UMP + ATP = UDP + ADP [RHEA:24400]
  Regulation: Inhibited by UTP.
  Location: Cytoplasm
  Evidence for the pathway: by sequence model

Sub-pathway: CTP from UDP
Step 2 of 2: CTP synthase, gene pyrG (DP0766), UniProt Q6AQ78, EC 6.3.4.2
  UTP + L-glutamine + ATP + H2O = CTP + L-glutamate + ADP + phosphate + 2 H(+) [RHEA:26426]
  L-glutamine + H2O = L-glutamate + NH4(+) [RHEA:15889]
  UTP + NH4(+) + ATP = CTP + ADP + phosphate + 2 H(+) [RHEA:16597]
  Regulation: Allosterically activated by GTP, when glutamine is the substrate; GTP has no effect on the reaction when ammonia is the substrate. The allosteric effector GTP functions by stabilizing the protein conformation that binds the tetrahedral intermediate(s) formed during glutamine hydrolysis. Inhibited by the product CTP, via allosteric rather than competitive inhibition.
  Function: Catalyzes the ATP-dependent amination of UTP to CTP with either L-glutamine or ammonia as the source of nitrogen. Regulates intracellular CTP levels through interactions with the four ribonucleotide triphosphates.
  Evidence for the pathway: by sequence model
